One subsystem of OptFlux repository model iCAC490, a genome-scale metabolic model of Clostridium acetobutylicum ATCC 824: 20 reactions and 16 genes.

1. 2-phospho-D-glycerate hydro-lyase (phosphoenolpyruvate-forming), EC 4.2.1.11
   2-Phospho-D-glycerate <-> H2O + Phosphoenolpyruvate  (cytoplasm)
   Genes: CAC0713

2. ATP:pyruvate 2-O-phosphotransferase, EC 2.7.1.40
   ADP + Phosphoenolpyruvate + 0.9 H+ -> ATP + Pyruvate  (cytoplasm)
   Genes: CAC0518|CAC1036

3. pyruvate:thiamin diphosphate acetaldehydetransferase, EC 4.1.1.1
   Pyruvate + Thiamin diphosphate + H+ -> CO2 + 2-(alpha-Hydroxyethyl)thiamine diphosphate  (cytoplasm)
   Genes: CAP0025

4. (S)-Lactate:NAD+ oxidoreductase, EC 1.1.1.27
   NADH + Pyruvate + H+ -> NAD+ + (S)-Lactate  (cytoplasm)
   Genes: CAC0267|CAC3552

5. ethanol:NAD+ oxidoreductase, EC 1.1.1.1
   NAD+ + Ethanol <-> NADH + H+ + Acetaldehyde  (cytoplasm)
   Genes: CAC3375|CAP0035|CAP0162

6. NaN, EC 4.1.1.1
   Thiamin diphosphate + Acetaldehyde -> 2-(alpha-Hydroxyethyl)thiamine diphosphate  (cytoplasm)
   Genes: CAP0025

7. D-glyceraldehyde-3-phosphate:NAD+ oxidoreductase (phosphorylating), EC 1.2.1.12, 1.2.1.13, 1.2.1.59
   NAD+ + Orthophosphate + D-Glyceraldehyde 3-phosphate -> NADH + 1.32 H+ + 3-Phospho-D-glyceroyl phosphate  (cytoplasm)
   Genes: CAC0709

8. ATP:3-phospho-D-glycerate 1-phosphotransferase, EC 2.7.2.3
   ATP + 0.13 H+ + 3-Phospho-D-glycerate <-> ADP + 3-Phospho-D-glyceroyl phosphate  (cytoplasm)
   Genes: CAC0710

9. 3-Phospho-D-glyceroyl phosphate phosphohydrolase, EC 3.6.1.7
   H2O + 3-Phospho-D-glyceroyl phosphate -> Orthophosphate + 0.66 H+ + 3-Phospho-D-glycerate  (cytoplasm)
   Genes: CAC2830

10. 2-Phospho-D-glycerate 2,3-phosphomutase, EC 5.4.2.1, 5.4.2.4, 5.4.2.1
   0.14 H+ + 2-Phospho-D-glycerate <-> 3-Phospho-D-glycerate  (cytoplasm)
   Genes: CAC0167|CAC0712|CAC2741|CAC3021

11. D-Glucose 1-epimerase, EC 5.1.3.3
   D-Glucose <-> beta-D-Glucose  (cytoplasm)
   Genes: CAC1349

12. ATP:beta-D-glucose 6-phosphotransferase, EC 2.7.1.1, 2.7.1.2, 2.7.1.2
   ATP + beta-D-Glucose -> ADP + 0.84 H+ + beta-D-Glucose 6-phosphate  (cytoplasm)
   Genes: CAC2613

13. alpha-D-Glucose 6-phosphate ketol-isomerase, EC 5.1.3.15, 5.3.1.9
   D-Glucose 6-phosphate <-> beta-D-Glucose 6-phosphate  (cytoplasm)
   Genes: CAC2680

14. beta-D-Glucose 6-phosphate ketol-isomerase, EC 5.3.1.9
   beta-D-Glucose 6-phosphate <-> D-Fructose 6-phosphate  (cytoplasm)
   Genes: CAC2680

15. alpha-D-Glucose 6-phosphate ketol-isomerase, EC 5.3.1.9
   D-Glucose 6-phosphate <-> D-Fructose 6-phosphate  (cytoplasm)
   Genes: CAC2680

16. Arbutin 6-phosphate glucohydrolase, EC 3.2.1.86
   H2O + Arbutin 6-phosphate <-> p-Benzenediol + beta-D-Glucose 6-phosphate  (cytoplasm)
   Genes: CAC0743|CAC1408|CAC3426

17. Salicin 6-phosphate glucohydrolase, EC 3.2.1.86
   H2O + Salicin 6-phosphate <-> beta-D-Glucose 6-phosphate + Salicyl alcohol  (cytoplasm)
   Genes: CAC0743|CAC1408|CAC3426

18. Protein-N(pai)-phosphohistidine:sugar N(pai)-phosphotransferase, EC 2.7.1.69
   Salicin + Protein N(pi)-phospho-L-histidine <-> Salicin 6-phosphate + Protein histidine  (cytoplasm)
   Genes: CAC0570|CAC1354|CAC2995|CAC3427

19. Protein-N(pai)-phosphohistidine:sugar N(pai)-phosphotransferase, EC 2.7.1.69
   Arbutin + Protein N(pi)-phospho-L-histidine <-> Arbutin 6-phosphate + Protein histidine  (cytoplasm)
   Genes: CAC0532|CAC0570|CAC1354|CAC2995|CAC3427

20. D-glyceraldehyde-3-phosphate:ferredoxin oxidoreductase, EC 1.2.7.5
   H2O + D-Glyceraldehyde 3-phosphate + Oxidized ferredoxin -> 2.98 H+ + Reduced ferredoxin + 3-Phospho-D-glycerate  (cytoplasm)
   Genes: CAC2018

Subsystem: Glycolysis/Gluconeogenesis